(Gal)1 (Man)1 (Ino-P)1
KEGG glycan G11294

Properties:
Mass: 324.3 (Ino-P)
Composition: (Gal)1 (Man)1 (Ino-P)1

Cross-references:
GlyTouCan: G80218VL
JCGGDB: JCGG-STR015482

References:
Jennemann R et al. Glycoinositolphosphosphingolipids (basidiolipids) of higher mushrooms. Eur J Biochem 268:1190-205 (2001) PMID:11231270
